Left side:
- (1R,2R,3S,8R,10R,11R,15S,16S)-3-(acetyloxy)-15-(1-hydroxy-4-oxobutan-2-yl)-2,7,7,11,16-pentamethyl-5-oxo-6-oxatetracyclo[9.7.0.0(2,8).0(12,16)]octadec-12-en-10-yl acetate [(1R,2R,3S,8R,10R,11R,15S,16S)-3-(acetyloxy)-15-(1-hydroxy-4-oxobutan-2-yl)-2,7,7,11,16-pentamethyl-5-oxo-6-oxatetracyclo[9.7.0.02,8.012,16]octadec-12-en-10-yl acetate]: CHEBI:231481; formula C30H44O8, charge 0; SMILES CC(=O)O[C@H]1CC(=O)OC(C)(C)[C@@H]2C[C@@H](OC(C)=O)[C@@]3(C)C4=CC[C@@H](C(CO)CC=O)[C@]4(C)CC[C@@H]3[C@@]12C
- 2-oxoglutarate [2-oxoglutarate(2−)]: CHEBI:16810; formula C5H4O5, charge -2; SMILES O=C([O-])CCC(=O)C(=O)[O-]
- O2 [dioxygen]: CHEBI:15379; formula O2, charge 0; SMILES O=O
Right side:
- kihadalactone A: CHEBI:231482; formula C30H40O7, charge 0; SMILES CC(=O)O[C@H]1CC(=O)OC(C)(C)[C@@H]2C[C@@H](OC(C)=O)[C@@]3(C)C4=CC[C@@H](c5ccoc5)[C@]4(C)CC[C@@H]3[C@@]12C
- succinate [succinate(2−)]: CHEBI:30031; formula C4H4O4, charge -2; SMILES O=C([O-])CCC(=O)[O-]
- CO2 [carbon dioxide]: CHEBI:16526; formula CO2, charge 0; SMILES O=C=O
- 2 x H2O [water]: CHEBI:15377; formula H2O, charge 0; SMILES O
Reaction SMILES (left to right): [H][C@]12CC[C@]3(C)C(=CC[C@@]3([H])C(CO)CC=O)[C@]1(C)[C@H](OC(C)=O)C[C@@]1([H])C(C)(C)OC(=O)C[C@H](OC(C)=O)[C@]21C.O=C([O-])CCC(=O)C(=O)[O-].O=O>>[H][C@]12CC[C@]3(C)C(=CC[C@@]3([H])C3=COC=C3)[C@]1(C)[C@H](OC(C)=O)C[C@@]1([H])C(C)(C)OC(=O)C[C@H](OC(C)=O)[C@]21C.O=C([O-])CCC(=O)[O-].O=C=O.[H]O[H].[H]O[H]
Status: approved, chemically balanced.

Enzymes curated in Swiss-Prot (1 proteins, 1 organisms):
- Citrus sinensis (Sweet orange) (Citrus aurantium var. sinensis): LFS, Kihadalactone A synthase LFS (P0DXH0; physiological direction left-to-right; experimental; PMID:36701471)

Literature: PMID:36701471

These participants make up RHEA:80355: (1R,2R,3S,8R,10R,11R,15S,16S)-3-(acetyloxy)-15-(1-hydroxy-4-oxobutan-2-yl)-2,7,7,11,16-pentamethyl-5-oxo-6-oxatetracyclo[9.7.0.0(2,8).0(12,16)]octadec-12-en-10-yl acetate + 2-oxoglutarate + O2 = kihadalactone A + succinate + CO2 + 2 H2O
